Carbon fixation in photosynthetic organisms

ModelSEED model template for archaea, version 6. Each reaction is followed by the functional roles that bring it into a model.

Phosphate + D-fructose-6-phosphate <=> H2O + Acetylphosphate + D-Erythrose4-phosphate (rxn00548; conditional)
  requires: Fructose-6-phosphate phosphoketolase (EC 4.1.2.22)
Sedoheptulose 1,7-bisphosphate <=> Glycerone-phosphate + D-Erythrose4-phosphate (rxn01334; conditional)
  requires: Fructose-bisphosphate aldolase class II (EC 4.1.2.13) OR Fructose-bisphosphate aldolase class I (EC 4.1.2.13)
D-fructose-6-phosphate + Glyceraldehyde3-phosphate <=> D-Xylulose5-phosphate + D-Erythrose4-phosphate (rxn00785; conditional)
  requires: Transketolase (EC 2.2.1.1) OR Transketolase, C-terminal section (EC 2.2.1.1) OR Transketolase, N-terminal section (EC 2.2.1.1)
Phosphate + D-Xylulose5-phosphate => H2O + Glyceraldehyde3-phosphate + Acetylphosphate (rxn01187; conditional)
  requires: Xylulose-5-phosphate phosphoketolase (EC 4.1.2.9)
Glyceraldehyde3-phosphate + Sedoheptulose7-phosphate <=> ribose-5-phosphate + D-Xylulose5-phosphate (rxn01200; conditional)
  requires: Transketolase (EC 2.2.1.1) OR Transketolase, C-terminal section (EC 2.2.1.1) OR Transketolase, N-terminal section (EC 2.2.1.1)
ribose-5-phosphate <=> D-Ribulose5-phosphate (rxn00777; conditional)
  requires: Ribose 5-phosphate isomerase A (EC 5.3.1.6) OR Ribose 5-phosphate isomerase B (EC 5.3.1.6) OR ribose-5-phosphate isomerase (EC 5.3.1.6)
ATP + D-Ribulose5-phosphate => ADP + H+ + D-Ribulose 1,5-bisphosphate (rxn01111; conditional)
  requires: Phosphoribulokinase (EC 2.7.1.19) OR Phosphoribulokinase homolog, function unknown
H2O + CO2 + D-Ribulose 1,5-bisphosphate <=> 2 H+ + 2 3-Phosphoglycerate (rxn00018; conditional)
  requires: (Ribulose bisphosphate carboxylase large chain (EC 4.1.1.39) AND Ribulose bisphosphate carboxylase (EC 4.1.1.39) AND Ribulose bisphosphate carboxylase small chain (EC 4.1.1.39)) OR Ribulose-1,5-bisphosphate carboxylase, Type III (EC 4.1.1.39) OR similar to ribulose-1,5-bisphosphate carboxylase, Type III OR similar to ribulose-1,5-bisphosphate carboxylase, Type III, too
ATP + Volemulose => ADP + H+ + Sedoheptulose7-phosphate (rxn01344; conditional)
H2O + Sedoheptulose 1,7-bisphosphate => Phosphate + Sedoheptulose7-phosphate (rxn01345; conditional)
  requires: Sedoheptulose-1,7-bisphosphatase (EC 3.1.3.37)